ModelSEED biochemistry: compounds

N-acetyl-alpha-neuraminosyl-(2->3)-beta-D-galactosyl-(1->4)-N-acetyl-beta-D-glucosaminyl-(1->3)-beta-D-galactosyl-(1->4)-[alpha-L-fucosyl-(1->3)]-N-acetyl-beta-D-glucosaminyl-(1->3)-beta-D-galactosyl-(1->4)-beta-D-glucosyl-(1<->1')-ceramide (cpd41640): formula C61H99N4O45R2, charge -1; SMILES *C(=O)N[C@@H](CO[C@@H]1O[C@H](CO)[C@@H](O[C@@H]2O[C@H](CO)[C@H](O)[C@H](O[C@@H]3O[C@H](CO)[C@@H](O[C@@H]4O[C@H](CO)[C@H](O)[C@H](O[C@@H]5O[C@H](CO)[C@@H](O[C@@H]6O[C@H](CO)[C@H](O)[C@H](O[C@]7(C(=O)[O-])C[C@H](O)[C@@H](NC(C)=O)[C@H]([C@H](O)[C@H](O)CO)O7)[C@H]6O)[C@H](O)[C@H]5NC(C)=O)[C@H]4O)[C@H](O[C@@H]4O[C@@H](C)[C@@H](O)[C@@H](O)[C@@H]4O)[C@H]3NC(C)=O)[C@H]2O)[C@H](O)[C@H]1O)[C@@H](*)O; synonyms III3FucVI3NeuAc-nLc6Cer(1-); alpha-N-Neup5Ac-(2->3)-beta-D-Galp-(1->4)-beta-D-GlcpNAc-(1->3)-beta-D-Galp-(1->4)-[alpha-L-Fucp-(1->3)]-beta-D-GlcpNAc-(1->3)-beta-D-Galp-(1->4)-beta-D-Glcp-(1<->1')-Cer(1-); ChEBI 90335; reaction: GDP-beta-L-fucose + N-acetyl-alpha-neuraminosyl-(2->3)-beta-D-galactosyl-(1->4)-N-acetyl-beta-D-glucosaminyl-(1->3)-beta-D-galactosyl-(1->4)-N-acetyl-beta-D-glucosaminyl-(1->3)-beta-D-galactosyl-(1->4)-beta-D-glucosyl-(1<->1')-ceramide <=> GDP + H+ + N-acetyl-alpha-neuraminosyl-(2->3)-beta-D-galactosyl-(1->4)-N-acetyl-beta-D-glucosaminyl-(1->3)-beta-D-galactosyl-(1->4)-[alpha-L-fucosyl-(1->3)]-N-acetyl-beta-D-glucosaminyl-(1->3)-beta-D-galactosyl-(1->4)-beta-D-glucosyl-(1<->1')-ceramide (rxn52604)
N-acetyl-alpha-neuraminosyl-(2->3)-beta-D-galactosyl-(1->4)-[alpha-L-fucosyl-(1->3)]-N-acetyl-beta-D-glucosaminyl-(1->3)-beta-D-galactosyl-(1->4)-N-acetyl-beta-D-glucosaminyl-(1->3)-beta-D-galactosyl-(1->4)-beta-D-glucosyl-(1<->1')-ceramide (cpd41641): formula C61H99N4O45R2, charge -1; SMILES *C(=O)N[C@@H](CO[C@@H]1O[C@H](CO)[C@@H](O[C@@H]2O[C@H](CO)[C@H](O)[C@H](O[C@@H]3O[C@H](CO)[C@@H](O[C@@H]4O[C@H](CO)[C@H](O)[C@H](O[C@@H]5O[C@H](CO)[C@@H](O[C@@H]6O[C@H](CO)[C@H](O)[C@H](O[C@]7(C(=O)[O-])C[C@H](O)[C@@H](NC(C)=O)[C@H]([C@H](O)[C@H](O)CO)O7)[C@H]6O)[C@H](O[C@@H]6O[C@@H](C)[C@@H](O)[C@@H](O)[C@@H]6O)[C@H]5NC(C)=O)[C@H]4O)[C@H](O)[C@H]3NC(C)=O)[C@H]2O)[C@H](O)[C@H]1O)[C@@H](*)O; synonyms V3FucVI3NeuAc-nLc6Cer(1-); alpha-Neup5Ac-(2->3)-beta-D-Galp-(1->4)-[alpha-L-Fucp-(1->3)]-beta-D-GlcpNAc-(1->3)-beta-D-Galp-(1->4)-beta-D-GlcpNAc-(1->3)-beta-D-Galp-(1->4)-beta-D-Glcp-(1<->1')-Cer(1-); ChEBI 90336; reaction: GDP-beta-L-fucose + N-acetyl-alpha-neuraminosyl-(2->3)-beta-D-galactosyl-(1->4)-N-acetyl-beta-D-glucosaminyl-(1->3)-beta-D-galactosyl-(1->4)-N-acetyl-beta-D-glucosaminyl-(1->3)-beta-D-galactosyl-(1->4)-beta-D-glucosyl-(1<->1')-ceramide <=> GDP + H+ + N-acetyl-alpha-neuraminosyl-(2->3)-beta-D-galactosyl-(1->4)-[alpha-L-fucosyl-(1->3)]-N-acetyl-beta-D-glucosaminyl-(1->3)-beta-D-galactosyl-(1->4)-N-acetyl-beta-D-glucosaminyl-(1->3)-beta-D-galactosyl-(1->4)-beta-D-glucosyl-(1<->1')-ceramide (rxn52605)
1,2-didodecanoyl-3-O-[alpha-D-galactosyl-(1->6)-beta-D-galactosyl]-sn-glycerol (cpd41642): formula C39H72O15, charge 0; SMILES CCCCCCCCCCCC(=O)OC[C@H](CO[C@@H]1O[C@H](CO[C@H]2O[C@H](CO)[C@H](O)[C@H](O)[C@H]2O)[C@H](O)[C@H](O)[C@H]1O)OC(=O)CCCCCCCCCCC; InChIKey FYXYTEZUINAIJQ-TWAAJEGHSA-N; synonyms (2S)-3-[(6-O-alpha-D-galactopyranosyl-beta-D-galactopyranosyl)oxy]propane-1,2-diyl didodecanoate; 3-O-(6-O-alpha-D-galactopyranosyl-beta-D-galactopyranosyl)-1,2-didodecanoyl-sn-glycerol; 3-O-(6-O-alpha-D-galactosyl-beta-D-galactosyl)-1,2-didodecanoyl-sn-glycerol; 3-[alpha-D-Gal-(1->6)-beta-D-Gal]-1,2-didodecanoyl-sn-glycerol; ChEBI 90337; reaction: H2O + 1,2-didodecanoyl-3-O-[alpha-D-galactosyl-(1->6)-beta-D-galactosyl]-sn-glycerol <=> H+ + ddca + dodecanoyl-3-O-[alpha-D-galactosyl-(1->6)-beta-D-galactosyl]-sn-glycerol (rxn52640)
1,2-didodecanoyl-3-beta-D-galactosyl-sn-glycerol (cpd41644): formula C33H62O10, charge 0; SMILES CCCCCCCCCCCC(=O)OC[C@H](CO[C@@H]1O[C@H](CO)[C@H](O)[C@H](O)[C@H]1O)OC(=O)CCCCCCCCCCC; InChIKey BIOJTMVLNXQLNJ-ZAUOLEOUSA-N; synonyms (2S)-3-(beta-D-galactopyranosyloxy)propane-1,2-diyl didodecanoate; 1,2-di-O-dodecanoyl-3-O-beta-D-galactopyranosyl-sn-glycerol; 1,2-di-O-lauroyl-3-O-beta-D-galactopyranosyl-sn-glycerol; 1,2-dilauroyl-3-beta-D-galactosyl-sn-glycerol; ChEBI 90340; reaction: H2O + 1,2-didodecanoyl-3-beta-D-galactosyl-sn-glycerol <=> H+ + ddca + dodecanoyl-3-beta-D-galactosyl-sn-glycerol (rxn52646)
1-beta-D-galactosyl-2,3-didodecanoyl-sn-glycerol (cpd41645): formula C33H62O10, charge 0; SMILES CCCCCCCCCCCC(=O)OC[C@@H](CO[C@@H]1O[C@H](CO)[C@H](O)[C@H](O)[C@H]1O)OC(=O)CCCCCCCCCCC; InChIKey BIOJTMVLNXQLNJ-RAJLFYKPSA-N; ChEBI 90342; reaction: H2O + 1-beta-D-galactosyl-2,3-didodecanoyl-sn-glycerol <=> H+ + ddca + 1-beta-D-galactosyl-dodecanoyl-sn-glycerol (rxn52645)
beta-D-galactosyl-(1->4)-N-acetyl-beta-D-glucosaminyl-(1->3)-beta-D-galactosyl-(1->4)-[alpha-L-fucosyl-(1->3)]-N-acetyl-beta-D-glucosaminyl-(1->3)-beta-D-galactosyl-(1->4)-beta-D-glucosyl-(1<->1')-ceramide (cpd41647): formula C50H83N3O37R2, charge 0; SMILES *C(=O)N[C@@H](CO[C@@H]1O[C@H](CO)[C@@H](O[C@@H]2O[C@H](CO)[C@H](O)[C@H](O[C@@H]3O[C@H](CO)[C@@H](O[C@@H]4O[C@H](CO)[C@H](O)[C@H](O[C@@H]5O[C@H](CO)[C@@H](O[C@@H]6O[C@H](CO)[C@H](O)[C@H](O)[C@H]6O)[C@H](O)[C@H]5NC(C)=O)[C@H]4O)[C@H](O[C@@H]4O[C@@H](C)[C@@H](O)[C@@H](O)[C@@H]4O)[C@H]3NC(C)=O)[C@H]2O)[C@H](O)[C@H]1O)[C@@H](*)O; synonyms beta-D-Galp-(1->4)-beta-D-GlcpNAc-(1->3)-beta-D-Galp-(1->4)-[alpha-L-Fucp-(1->3)]-beta-D-GlcpNAc-(1->3)-beta-D-Galp-(1->4)-beta-D-Glp-Cer; ChEBI 90358; reaction: GDP-beta-L-fucose + beta-D-galactosyl-(1->4)-N-acetyl-beta-D-glucosaminyl-(1->3)-beta-D-galactosyl-(1->4)-N-acetyl-beta-D-glucosaminyl-(1->3)-beta-D-galactosyl-(1->4)-beta-D-glucosyl-(1<->1')-ceramide <=> GDP + H+ + beta-D-galactosyl-(1->4)-N-acetyl-beta-D-glucosaminyl-(1->3)-beta-D-galactosyl-(1->4)-[alpha-L-fucosyl-(1->3)]-N-acetyl-beta-D-glucosaminyl-(1->3)-beta-D-galactosyl-(1->4)-beta-D-glucosyl-(1<->1')-ceramide (rxn52607)
dodecanoyl-3-O-[alpha-D-galactosyl-(1->6)-beta-D-galactosyl]-sn-glycerol (cpd41648): formula C15H26O13R2, charge 0; SMILES *OC[C@H](CO[C@@H]1O[C@H](CO[C@H]2O[C@H](CO)[C@H](O)[C@H](O)[C@H]2O)[C@H](O)[C@H](O)[C@H]1O)O*; synonyms 3-[alpha-D-galactopyranosyl-(1->6)-beta-D-galactopyranosyl]-monododecanoyl-sn-glycerol; ChEBI 90359; reaction: H2O + 1,2-didodecanoyl-3-O-[alpha-D-galactosyl-(1->6)-beta-D-galactosyl]-sn-glycerol <=> H+ + ddca + dodecanoyl-3-O-[alpha-D-galactosyl-(1->6)-beta-D-galactosyl]-sn-glycerol (rxn52640)
sarpagine (cpd41649): formula C19H23N2O2, charge 1; SMILES C/C=C1/C[NH+]2[C@H]3C[C@@H]1[C@@H](CO)[C@@H]2Cc1c3[nH]c2ccc(O)cc12; InChIKey VTVQHYQGTTVKDE-CCUKBNNFSA-O; synonyms 10,17-sarpagandiol; raupin; sarpagan-10,17-diol; ChEBI 9036; reaction: O2 + 10-deoxysarpagine + reduced [NADPH--hemoprotein reductase] <=> H2O + H+ + sarpagine + oxidized [NADPH--hemoprotein reductase] (rxn48893)
alpha-D-galactosyl-(1->3)-beta-D-galactosyl-(1->4)-N-acetyl-beta-D-glucosaminyl-(1->3)-beta-D-galactosyl-(1->4)-beta-D-glucosyl-(1<->1')-ceramide (cpd41651): formula C36H60N2O28R2, charge 0; SMILES *C(=O)N[C@@H](CO[C@@H]1O[C@H](CO)[C@@H](O[C@@H]2O[C@H](CO)[C@H](O)[C@H](O[C@@H]3O[C@H](CO)[C@@H](O[C@@H]4O[C@H](CO)[C@H](O)[C@H](O[C@H]5O[C@H](CO)[C@H](O)[C@H](O)[C@H]5O)[C@H]4O)[C@H](O)[C@H]3NC(C)=O)[C@H]2O)[C@H](O)[C@H]1O)[C@@H](*)O; synonyms IV3Gal-nLc4Cer; alpha-D-Galp-(1->3)-beta-D-Galp-(1->4)-beta-D-GlcpNAc-(1->3)-beta-D-Galp-(1->4)-beta-D-Glcp-Cer; ChEBI 90380; reaction: GDP-beta-L-fucose + alpha-D-galactosyl-(1->3)-beta-D-galactosyl-(1->4)-N-acetyl-beta-D-glucosaminyl-(1->3)-beta-D-galactosyl-(1->4)-beta-D-glucosyl-(1<->1')-ceramide <=> GDP + H+ + a neolactoside IV(3)-alpha-Gal,III(3)-alpha-Fuc-nLc4Cer (rxn52611)
a neolactoside IV(3)-alpha-Gal,III(3)-alpha-Fuc-nLc4Cer (cpd41652): formula C42H70N2O32R2, charge 0; SMILES *C(=O)N[C@@H](CO[C@@H]1O[C@H](CO)[C@@H](O[C@@H]2O[C@H](CO)[C@H](O)[C@H](O[C@@H]3O[C@H](CO)[C@@H](O[C@@H]4O[C@H](CO)[C@H](O)[C@H](O[C@H]5O[C@H](CO)[C@H](O)[C@H](O)[C@H]5O)[C@H]4O)[C@H](O[C@@H]4O[C@@H](C)[C@@H](O)[C@@H](O)[C@@H]4O)[C@H]3NC(C)=O)[C@H]2O)[C@H](O)[C@H]1O)[C@@H](*)O; synonyms Gal-alpha-Le(x); alpha-D-Gal-(1->3)-beta-D-Gal-(1->4)-[alpha-L-Fuc-(1->3)]-beta-D-GlcNAc-(1->3)-beta-D-Gal-(1->4)-beta-D-Glc-(1<->1')-Cer; alpha-D-Galp-(1->3)-beta-D-Galp-(1->4)-[alpha-L-Fucp-(1->3)]-beta-D-GlcpNAc-(1->3)-beta-D-Galp-(1->4)-beta-D-Glcp-(1<->1')-Cer; ChEBI 90381; reaction: GDP-beta-L-fucose + alpha-D-galactosyl-(1->3)-beta-D-galactosyl-(1->4)-N-acetyl-beta-D-glucosaminyl-(1->3)-beta-D-galactosyl-(1->4)-beta-D-glucosyl-(1<->1')-ceramide <=> GDP + H+ + a neolactoside IV(3)-alpha-Gal,III(3)-alpha-Fuc-nLc4Cer (rxn52611)
alpha-N-glycoloylneuraminosyl-(2->3)-beta-D-galactosyl-(1->4)-N-acetyl-beta-D-glucosaminyl-(1->3)-beta-D-galactosyl-(1->4)-N-acetyl-beta-D-glucosaminyl-(1->3)-beta-D-galactosyl-(1->4)-beta-D-glucosyl-(1<->1')-ceramide (cpd41653): formula C55H89N4O42R2, charge -1; SMILES *C(=O)N[C@@H](CO[C@@H]1O[C@H](CO)[C@@H](O[C@@H]2O[C@H](CO)[C@H](O)[C@H](O[C@@H]3O[C@H](CO)[C@@H](O[C@@H]4O[C@H](CO)[C@H](O)[C@H](O[C@@H]5O[C@H](CO)[C@@H](O[C@@H]6O[C@H](CO)[C@H](O)[C@H](O[C@]7(C(=O)[O-])C[C@H](O)[C@@H](NC(=O)CO)[C@H]([C@H](O)[C@H](O)CO)O7)[C@H]6O)[C@H](O)[C@H]5NC(C)=O)[C@H]4O)[C@H](O)[C@H]3NC(C)=O)[C@H]2O)[C@H](O)[C@H]1O)[C@@H](*)O; synonyms VI3NeuGc-nLc6(1-); alpha-Neup5Gc-(2->3)-beta-D-Galp-(1->4)-beta-D-GlcpNAc-(1->3)-beta-D-Galp-(1->4)-beta-D-GlcpNAc-(1->3)-beta-D-Galp-(1->4)-beta-D-Glcp-(1<->1')-Cer(1-); ChEBI 90383; reaction: GDP-beta-L-fucose + alpha-N-glycoloylneuraminosyl-(2->3)-beta-D-galactosyl-(1->4)-N-acetyl-beta-D-glucosaminyl-(1->3)-beta-D-galactosyl-(1->4)-N-acetyl-beta-D-glucosaminyl-(1->3)-beta-D-galactosyl-(1->4)-beta-D-glucosyl-(1<->1')-ceramide <=> GDP + H+ + alpha-N-glycoloylneuraminosyl-(2->3)-beta-D-galactosyl-(1->4)-N-acetyl-beta-D-glucosaminyl-(1->3)-beta-D-galactosyl-(1->4)-[alpha-L-fucosyl-(1->3)]-N-acetyl-beta-D-glucosaminyl-(1->3)-beta-D-galactosyl-(1->4)-beta-D-glucosyl-(1<->1')-ceramide (rxn52613)
alpha-N-glycoloylneuraminosyl-(2->3)-beta-D-galactosyl-(1->4)-N-acetyl-beta-D-glucosaminyl-(1->3)-beta-D-galactosyl-(1->4)-[alpha-L-fucosyl-(1->3)]-N-acetyl-beta-D-glucosaminyl-(1->3)-beta-D-galactosyl-(1->4)-beta-D-glucosyl-(1<->1')-ceramide (cpd41654): formula C61H99N4O46R2, charge -1; SMILES *C(=O)N[C@@H](CO[C@@H]1O[C@H](CO)[C@@H](O[C@@H]2O[C@H](CO)[C@H](O)[C@H](O[C@@H]3O[C@H](CO)[C@@H](O[C@@H]4O[C@H](CO)[C@H](O)[C@H](O[C@@H]5O[C@H](CO)[C@@H](O[C@@H]6O[C@H](CO)[C@H](O)[C@H](O[C@]7(C(=O)[O-])C[C@H](O)[C@@H](NC(=O)CO)[C@H]([C@H](O)[C@H](O)CO)O7)[C@H]6O)[C@H](O)[C@H]5NC(C)=O)[C@H]4O)[C@H](O[C@@H]4O[C@@H](C)[C@@H](O)[C@@H](O)[C@@H]4O)[C@H]3NC(C)=O)[C@H]2O)[C@H](O)[C@H]1O)[C@@H](*)O; synonyms VI3NeuGcIII3Fuc-nLc6(1-); alpha-Neup5Gc-(2->3)-beta-D-Galp-(1->4)-beta-D-GlcpNAc-(1->3)-beta-D-Galp-(1->4)-[alpha-L-Fucp-(1->3)]-beta-D-GlcpNAc-(1->3)-beta-D-Galp-(1->4)-beta-D-Glcp-(1<->1')-Cer(1-); ChEBI 90384; reaction: GDP-beta-L-fucose + alpha-N-glycoloylneuraminosyl-(2->3)-beta-D-galactosyl-(1->4)-N-acetyl-beta-D-glucosaminyl-(1->3)-beta-D-galactosyl-(1->4)-N-acetyl-beta-D-glucosaminyl-(1->3)-beta-D-galactosyl-(1->4)-beta-D-glucosyl-(1<->1')-ceramide <=> GDP + H+ + alpha-N-glycoloylneuraminosyl-(2->3)-beta-D-galactosyl-(1->4)-N-acetyl-beta-D-glucosaminyl-(1->3)-beta-D-galactosyl-(1->4)-[alpha-L-fucosyl-(1->3)]-N-acetyl-beta-D-glucosaminyl-(1->3)-beta-D-galactosyl-(1->4)-beta-D-glucosyl-(1<->1')-ceramide (rxn52613)